Type: peptide

Targets:
- ACKR4 [ACKR4] (agonist; pEC50 8.5-9.1; human; PMID 23341447)
- ACKR4 [ACKR4] (agonist; pKi 8.4; human; PMID 23341447)
- CCR7 [CCR7] (agonist; pKd 10.0; human; PMID 10512740)
- CCR7 [CCR7] (agonist, selective; pIC50 7.7-9.0; human; PMID 9153236, 9507024, 16904643)
- CCRL2 [CCRL2] (agonist; pIC50 7.4; human; PMID 20002784)
- CXCR3 [CXCR3] (agonist, full agonist; pKi 5.9; human; PMID 9660793)

Ligand: CCL19